Pathway figure: Momelotinib and CFM4.16 synergistic combination
Paper: CD44 Targeted Nanomaterials for Treatment of Triple-Negative Breast Cancer. Ghazal Nabil, et al. Cancers (Basel). 2021 Feb;13(4):898. PMC7924562, F1
Possible Homo sapiens genes, matched automatically to the figure's text: STAT3, CDK1, CDC20
Possible Mus musculus genes, matched automatically to the figure's text: Carp1, Stat3, Cdk1, Cdc20

Caption: Momelotinib and CFM4.16 synergistic combination. Momelotinib is a JAK-STAT inhibitor. JAK-STAT pathway is a direct signaling pathway transfer the signal from extracellular to nucleus to control the expression of certain genes. The upregulation of the JAK-STAT pathway is the key player in different cancers, and its regulation is under clinical investigation for cancer therapy. The principal components of this pathway are: cytokines-receptor complex, JAK, and STAT proteins. Mechanistically, when the ligand bind to its corresponding JAK-associated receptor (1), the receptors arms are brought into proximity, which enables transphosphorylation between the two JAK molecules (2). The activated phosphorylated JAK subsequently phosphorylates the receptor arms, which is the binding site for the latent transcription factors STAT (3). After the STAT molecules bind to the receptor arms (4), they become ready for phosphorylation by JAK (5). Once phosphorylated, the two STAT monomers dimerize through reciprocal phosphotyrosine-SH2 domain interaction (6). The STAT dimer is an active transcriptional factor that is translocated to the nucleus (7) and binds to a specific DNA sequence in the target gene promoters by DNA-binding domain to control transcription of specific genes (8). Momelotinib antagonizes the ATP binding to JAK1/2, leading to inhibition of the JAK-STAT pathway. CFM4.16 is CARP-1/APC/C interaction inhibitor. APC/C is E3 ubiquitin ligase responsible for tagging cell cycle proteins for proteasomal degradation for the metaphase/ anaphase cell cycle transition. Aberrant APC/C system is associated with cancer progression. Mechanistically, the process starts with latent ubiquitin (Ub) molecules present in the cells (1″), which is activated by Ub-activating enzymes (E1) in an ATP-dependent manner(2″). The activated (Ub)will be transferred to a Ub-conjugating enzyme (E2) (3″), which will conjugate the Ub molecules to activated Ub ligase (E3)/APC/C. The E3/APC/C is under the control of CDK-1(cyclin-dependent kinase-1), CARP-1, and CDC 20 (cell division cycle protein 20).The CDK-1 phosphorylates the APC/C, while CARP-1 binds to the APC2 subunit of APC/C for coactivation. Then the phosphorylated APC/C will bind to CDC 20 to be fully activated (4″). Then The (E2) conjugates the Ub molecules to activated Ub ligase (E3)/(APC/C) (5″). Activated APC/C system ubiquitinates the securin protein (chaperone) to be marked for proteasomal degradation(6″&7″). After the degradation of securin, the separase (separin) will be activated and will break down the cohesin protein between two sister chromatids (8″). Break down of cohesin will lead to the separation of two sister chromatids in anaphase (10″). Thus, APC/C is responsible for maintaining normal chromosome number and genetic stability. Also, APC/C is responsible for turning over S/M cyclins to terminate mitosis. The proteasome catalytic unit will degrade the tagged protein into a small peptide chain and Ub. The Ub will be reused, and the fate of the peptide chain will depend on the cell needs; either it will be repurposed for protein synthesis or energy production (9″). The simultaneous down-regulation of STAT3 and APC/C activation is the underlying mechanism for their synergism.
